Kctd6 (MGI:MGI:1918643)
Organism: Mus musculus
Type: Gene Ontology causal activity model

Annotated activities:
- Kctd6 has ankyrin binding [sequence orthology: GO_REF:0000008]
Other statements:
- Kctd6 has no recorded location [no data found: GO_REF:0000015]